tenidap
Homo sapiens, Comparative Toxicogenomics Database, MeSH C062866

Tenidap results in decreased activity of protein:
- ALOX5 (PMID 2849922)
- SLC26A3 (PMID 12651923)

Interactions in context:
- [tenidap results in decreased activity of ALOX5 protein] which results in decreased chemical synthesis of Leukotriene B4 (PMID 2849922)
- [tenidap results in decreased activity of ALOX5 protein] which results in increased abundance of 15-hydroxy-5,8,11,13-eicosatetraenoic acid (PMID 2849922)
